Pathway: 1,6-anhydro-N-acetylmuramate degradation
Organism: Rhodococcus erythropolis (strain PR4 / NBRC 100887)

Class: Amino-sugar metabolism

Member: Anhydro-N-acetylmuramic acid kinase, gene anmK (RER_12160), UniProt C0ZSV1, EC 2.7.1.170
  1,6-anhydro-N-acetyl-beta-muramate + ATP + H2O = N-acetyl-D-muramate 6-phosphate + ADP + H(+) [RHEA:24952]
  Evidence for the pathway: by sequence model
